Relations of Homo sapiens SMILR in Comparative Toxicogenomics Database, through Pathway Commons

SMILR is affected by benzo[a]pyrene [PMID 30157460]; sodium arsenite [PMID 34032870].